Diazepam
Caenorhabditis elegans, Comparative Toxicogenomics Database, MeSH D003975

Effects on cell and tissue processes:
- Diazepam results in increased negative regulation of defecation rhythm, in Digestive System (PMID 36029931)
- Diazepam results in increased positive regulation of locomotion, in Body Regions (PMID 36029931)
